Regulatory relationships of a KEGG gene set for the human T cell receptor signaling pathway in RegNetwork
RegNetwork: an integrated database of transcriptional and post-transcriptional regulatory networks in human and mouse. Zhi-Ping Liu, et al. Database (Oxford). 2015;2015:bav095. PMC4589691, F6

The regulatory relationships of a KEGG gene set for the human T cell receptor signaling pathway in RegNetwork. TF, miRNA and gene are in different colors and the transcriptional and post-transcriptional interplays are shown in red and blue, respectively.

Text mining of the figure suggests these Homo sapiens genes: IFNG, IL10, FYN, IL4, CHUK, NFKBIA, LCK, GSK3B, RELA, TNF, BCL10, CSF2, MAPK13, FOS, CDK4, JUN, NRAS, KRAS, CD47, TF, PAK1, PAK3, HRAS
